Ortholog: (S)-citramalyl-CoA lyase
KEGG ortholog K18292
EC: 4.1.3.25

Reactions catalysed:
(3S)-Citramalyl-CoA <=> Acetyl-CoA + Pyruvate (R00237)

Pathways:
C5-Branched dibasic acid metabolism (map00660)
Metabolic pathways (map01100)

Functional classification:
Enzymes > 4. Lyases > 4.1  Carbon-carbon lyases > 4.1.3  Oxo-acid-lyases > 4.1.3.25  (S)-citramalyl-CoA lyase

Genes in model organisms:
Pseudomonas aeruginosa PAO1: PA0883

Cross-references:
COG: COG2301
GO: 0047777

References:
Sasikaran J et al. Bacterial itaconate degradation promotes pathogenicity. Nat Chem Biol 10:371-7 (2014) doi:10.1038/nchembio.1482
